terretonin biosynthetic gene cluster (FunBGCs FBGC00004)

Organism: Aspergillus terreus NIH2624
Core enzymes: NR-PKS, TC (Pyr4), PT (UbiA)

Genes, in cluster order
- trt1 (ATEG_10077; EAU29526.1; 234 aa, +): terpene cyclase Trt1
- trt2 (ATEG_10078; EAU29527.1; 316 aa, -): UbiA-like prenyltransferase Trt2
- trt3 (ATEG_10079; EAU29528.1; 648 aa, +): FAD-dependent monooxygenase Trt3
- trt4 (ATEG_10080; EAU29529.1; 2479 aa, -): polyketide synthase Trt4
- trt5 (ATEG_10081; EAU29530.1; 279 aa, +): methyltransferase Trt5
- trt14 (ATEG_10082; EAU29531.1; 142 aa, -): isomerase Trt14
- trt6 (ATEG_10083; EAU29532.1; 489 aa, +): cytochrome P450 monooxygenase Trt6
- trt7 (ATEG_10084; EAU29533.1; 286 aa, -): 2OG-Fe(II)-dependent dioxygenase Trt7
- trt8 (ATEG_10085; EAU29534.1; 471 aa, +): FAD-dependent monooxygenase Trt8
- trt9 (ATEG_10086; EAU29535.1; 257 aa, -): short-chain dehydrogenase/reductase Trt9

References: PMID 22549923, doi:10.1002/cbic.201200124